# PTPN7 (protein tyrosine phosphatase non-receptor type 7)

Organism: Homo sapiens
Source: PhosphoSitePlus regulatory sites

Modified sites with a known effect (4):
- S44 phosphorylation: RLQERRGsNVALMLD | function: molecular association, regulation | protein binding: ERK2 (disrupted) | PMID 10559944
- T66 phosphorylation: EPICSVNtPREVTLH | function: molecular association, regulation; protein conformation | protein binding: ERK2 (disrupted); P38A (disrupted) | PMID 10206983; 16226275
- S93 phosphorylation: ALQRQPPsPKQLEEE | function: molecular association, regulation; protein conformation | protein binding: ERK2 (disrupted); P38A (disrupted) | PMID 10206983; 16226275
- S246 phosphorylation: QYQEERRsVKHILFS | domain Y_phosphatase | function: intracellular localization; enzymatic activity, induced | note: inhibits TCR-induced gene activation | PMID 16479000

Protein type: EC 3.1.3.48; Motility/polarity/chemotaxis; PHOSPHATASE; Protein phosphatase, tyrosine (non-receptor)
UniProt: P35236
